WDR86-AS1 (Homo sapiens): relations recorded in Comparative Toxicogenomics Database

WDR86-AS1 is affected by 2-palmitoylglycerol [PMID 37199045]; propofol [PMID 35238236]; triclosan [PMID 30510588].